Reaction: shikimate:NAD+ 3-oxidoreductase
KEGG reaction R06847

## Equation
Shikimate + NAD+ <=> 3-Dehydroshikimate + NADH + H+

## Compounds
NAD+ (C00003, C21H28N7O14P2)
NADH (C00004, C21H29N7O14P2)
H+ (C00080, H)
Shikimate (C00493, C7H10O5)
3-Dehydroshikimate (C02637, C7H8O5)

## Substrate-product pairs
NAD+ / NADH (RC00001)
Shikimate / 3-Dehydroshikimate (RC00206)

## Pathways
Phenylalanine, tyrosine and tryptophan biosynthesis (map00400)
Metabolic pathways (map01100)
Biosynthesis of secondary metabolites (map01110)

## Enzymes
quinate/shikimate dehydrogenase (NAD+) (EC 1.1.1.24)
quinate/shikimate dehydrogenase [NAD(P)+] (EC 1.1.1.282)

## Orthologs
quinate/shikimate dehydrogenase (ydiB, K05887): E. coli ydiB
quinate/shikimate dehydrogenase (NAD+) (qsuD, K25901)

## Cross-references
RHEA: 17744
